ModelSEED model template for mycobacteria. Each reaction is followed by the functional roles that bring it into a model.

AMP + DMAPP <=> PPi + Isopentenyl-AMP (rxn02836; conditional)
H2O + Isopentenyl-AMP <=> Phosphate + Isopentenyl adenosine (rxn07858; gapfilling)
H2O + Isopentenyl adenosine <=> D-Ribose + N6-Dimethylallyladenine (rxn07861; gapfilling)
S-Adenosyl-L-methionine + N6-Dimethylallyladenine <=> 5-Methylthioadenosine + Discadenine (rxn02645; conditional)
ATP + H+ + DMAPP <=> PPi + Isopentenyl-ATP (rxn07841; conditional)
H2O + Isopentenyl-ATP <=> Phosphate + H+ + Isopentenyl-ADP (rxn07850; gapfilling)
H2O + Isopentenyl-ADP <=> Phosphate + 2 H+ + Isopentenyl-AMP (rxn07851; gapfilling)
ADP + H+ + DMAPP <=> PPi + Isopentenyl-ADP (rxn07842; conditional)
H2O + Isopentenyl adenosine <=> N6-Dimethylallyladenine + beta-D-Ribofuranose (rxn15717; gapfilling)

These steps belong to the pathway Zeatin biosynthesis.